TULP3 (Homo sapiens): relations recorded in Comparative Toxicogenomics Database

TULP3 is affected by FR900359 [PMID 37730182]; Selenium [PMID 19244175]; Vitamin E [PMID 19244175]; Zinc deficiency [PMID 18593933]; all-trans-retinoic acid [PMID 15498508, 33167477]; cadmium atom [PMID 35301059]; copper(II) sulfate [PMID 19549813]; cyclosporin A [PMID 20106945, 25562108, 27989131]; dicrotophos [PMID 28302478]; ethyl methanesulfonate [PMID 23649840]; formaldehyde [PMID 23649840]; genistein [PMID 16705744]; geraniol [PMID 27683099]; hydroquinone O-beta-D-glucopyranoside [PMID 17103032]; kojic acid [PMID 16595896]; menadione [PMID 20044591]; methyl methanesulfonate [PMID 23649840]; paracetamol [PMID 21420995, 33387578]; sunitinib [PMID 31533062]; tamibarotene [PMID 15498508]; tert-butyl hydroperoxide [PMID 15336504]; testosterone [PMID 33359661]; valproic acid [PMID 15901671, 20546886, 29154799].